MIBiG BGC0000614: thiostrepton

Organism: Streptomyces laurentii (NCBI taxon 39478)
Biosynthetic class: ribosomal, RiPP (RiPP type Thiopeptide; peptidases ACN52299.1; precursor peptide ACN52291.1, core IASASCTTCICTCSCSS)
Locus: FJ652572.1
Annotation: completeness unknown, quality questionable.

Compounds
- thiostrepton: C72H85N19O18S5, 1663.4924 Da; class Macrocyclic; SMILES CCC(C)C1C(=O)NC(C(=O)NC(=C)C(=O)NC(C(=O)NC23CCC(=NC2C4=CSC(=N4)C(C(OC(=O)C5=NC6=C(C=CC(C6O)N1)C(=C5)C(C)O)C)NC(=O)C7=CSC(=N7)C(NC(=O)C8CSC(=N8)/C(=C\C)/NC(=O)C(NC(=O)C9=CSC3=N9)C(C)O)C(C)(C(C)O)O)C1=NC(=CS1)C(=O)NC(=C)C(=O)NC(=C)C(=O)N)C)C; bioactivity: antibacterial, cytotoxic at 1.2 micromolar, signalling, anti-Gram-positive at 2.5 micromolar, antimalarial, anticancer; structure evidence: NMR [doi:10.1039/c0mb00129e, PMID 34863996]; database ids pubchem:16129666

Genes, in cluster order
- ACN52311.1 (362 aa, - strand): TsrV. predicted role: biosynthetic, additional; domain order Aminotran_1_2
- ACN52310.1 (276 aa, - strand): TsrU. predicted role: biosynthetic, additional; domains Abhydrolase_6, PF00561
- ACN52309.1 (618 aa, - strand): TsrT. predicted role: biosynthetic, additional; domains GATase_7, Asn_synthase
- ACN52308.1 (135 aa, - strand): TsrS. predicted role: biosynthetic; domains PF07366
- ACN52307.1 (409 aa, - strand): TsrQ. predicted role: biosynthetic, additional; domains Acyl-CoA_dh_N, Acyl-CoA_dh_1
- ACN52306.1 (311 aa, - strand): TsrP
- ACN52305.1 (183 aa, - strand): TsrO
- ACN52291.1 (58 aa, + strand): precursor. predicted role: biosynthetic; domains thiostrepton
- ACN52292.1 (263 aa, + strand): TsrB. predicted role: biosynthetic, additional; domains Abhydrolase_6
- ACN52293.1 (933 aa, + strand): TsrC. predicted role: biosynthetic; domains Lant_dehydr_N
- ACN52294.1 (346 aa, + strand): TsrD. predicted role: biosynthetic; domains Lant_dehydr_C
- ACN52295.1 (368 aa, + strand): TsrE. predicted role: biosynthetic; domains Lant_dehydr_C
- ACN52296.1 (589 aa, + strand): TsrF. predicted role: biosynthetic; domains PF00881
- ACN52297.1 (612 aa, + strand): TsrG. predicted role: biosynthetic, additional; domains Thiopeptide_F_RRE, Heterocycloanthracin_C_RRE
- ACN52298.1 (681 aa, + strand): TsrH. predicted role: biosynthetic; domains YcaO, TIGR03604
- ACN52299.1 (474 aa, + strand): protease. predicted role: biosynthetic, additional
- ACN52300.1 (437 aa, + strand): TsrJ. predicted role: biosynthetic, additional; domain order AMP-binding
- ACN52301.1 (396 aa, + strand): TsrK. predicted role: biosynthetic, additional; domains p450
- ACN52302.1 (912 aa, + strand): TsrL. predicted role: biosynthetic; domains Lant_dehydr_N
- ACN52303.1 (599 aa, + strand): TsrM. predicted role: biosynthetic; domains PF04055
- ACN52304.1 (272 aa, + strand): TsrN. predicted role: biosynthetic, additional; domain order PKS_KR

References: PMID 19265401, doi:10.1039/c0mb00129e, PMID 34863996, PMID 13355325, PMID 26136074, doi:10.3390/pathogens6030044, doi:10.1016/s0014-5793(97)00241-x, doi:10.1517/14728222.12.6.663